Organism: Yersinia pestis (strain Pestoides F)

Sub-pathway: D-ribulose 5-phosphate from D-glucose 6-phosphate (oxidative stage)
Step 2 of 3: 6-phosphogluconolactonase, gene pgl (YPDSF_2548), UniProt A4TNQ8, EC 3.1.1.31
  6-phospho-D-glucono-1,5-lactone + H2O = 6-phospho-D-gluconate + H(+) [RHEA:12556]
  Evidence for the pathway: by sequence model

Pathway: pentose phosphate pathway (carbohydrate degradation) in Yersinia pestis (strain Pestoides F).
